5 reactions in ModelSEED biochemistry, ordered through shared intermediates.

1. NAD + 2-phenylethanol <=> NADH + H+ + alpha-Tolualdehyde
  Phenylethylalcohol:NAD+ oxidoreductase, rxn01902; EC 1.1.1.1, 1.1.1.90; dG'0 6.9 +/- 0.3 kcal/mol (eQuilibrator)
2. Pyruvate + L-Phenylalanine <=> L-Alanine + Phenylpyruvate
  L-phenylalanine:pyruvate aminotransferase, rxn00491; EC 2.6.1.58; dG'0 -0.1 +/- 0.5 kcal/mol (eQuilibrator)
3. H+ + Phenylpyruvate => CO2 + alpha-Tolualdehyde
  phenylpyruvate carboxy-lyase (phenylacetaldehyde-forming), rxn01003; EC 4.1.1.-, 4.1.1.43, 4.1.4.3
4. 2-Oxoglutarate + L-Phenylalanine <=> L-Glutamate + Phenylpyruvate
  L-Phenylalanine:2-oxoglutarate aminotransferase, rxn00493; EC 2.6.1.1, 2.6.1.5, 2.6.1.57, 2.6.1.58, 2.6.1.9; dG'0 -0.0 +/- 0.0 kcal/mol (openTECR)
5. L-Alanine => Pyruvate + L-Phenylalanine
  unnamed reaction, rxn48224

Name of this MetaCyc pathway: L-phenylalanine degradation III
Classes: L-phenylalanine Degradation; Proteinogenic Amino Acid Degradation; Amino Acid Degradation; Degradation/Utilization/Assimilation